Kinase or kinase group: MAP2K3 (mitogen-activated protein kinase kinase 3)
Organism: Homo sapiens
Source: Phospho.ELM

Substrates and sites (2):
- MAP2K3 (mitogen-activated protein kinase kinase 3): S218 DFGISGYLVDSVAKTMDAGCK; T222 SGYLVDSVAKTMDAGCKPYMA; PMID 7839144
- MAPK12 (mitogen-activated protein kinase 12): T183 GLARQADSEMTGYVVTRWYRA; Y185 ARQADSEMTGYVVTRWYRAPE; PMID 11062067
